D-glucurono-6,2-lactone lactonohydrolase
KEGG reaction R01484

Equation:
D-Glucurono-6,2-lactone + H2O <=> D-Glucuronate

Compounds:
  H2O (C00001, H2O)
  D-Glucuronate (C00191, C6H10O7)
  D-Glucurono-6,2-lactone (C03387, C6H8O6)

Substrate-product pairs:
  D-Glucuronate / D-Glucurono-6,2-lactone (RC00532)

Enzymes:
  uronolactonase (EC 3.1.1.19)

Cross-references:
  RHEA: 13340
